Pyridoxine 5'-phosphate biosynthesis in Pseudomonas paraeruginosa (strain DSM 24068 / PA7) (Pseudomonas aeruginosa (strain PA7))

Class: Cofactor biosynthesis

Sub-pathway: pyridoxine 5'-phosphate from D-erythrose 4-phosphate
Step 2 of 5: Erythronate-4-phosphate dehydrogenase, gene pdxB (PSPA7_4010), UniProt A6V8H9, EC 1.1.1.290
  4-phospho-D-erythronate + NAD(+) = (R)-3-hydroxy-2-oxo-4-phosphooxybutanoate + NADH + H(+) [RHEA:18829]
  Location: Cytoplasm
  Function: Catalyzes the oxidation of erythronate-4-phosphate to 3-hydroxy-2-oxo-4-phosphonooxybutanoate.
  Evidence for the pathway: by sequence model
Step 3 of 5: Phosphoserine aminotransferase, gene serC (PSPA7_1962), UniProt A6V2Q8, EC 2.6.1.52
  O-phospho-L-serine + 2-oxoglutarate = 3-phosphooxypyruvate + L-glutamate [RHEA:14329]
  4-(phosphooxy)-L-threonine + 2-oxoglutarate = (R)-3-hydroxy-2-oxo-4-phosphooxybutanoate + L-glutamate [RHEA:16573]
  Cofactors: pyridoxal 5'-phosphate
  Location: Cytoplasm
  Evidence for the pathway: by sequence model
Step 5 of 5: Pyridoxine 5'-phosphate synthase, gene pdxJ (PSPA7_4746), UniProt A6VAK3, EC 2.6.99.2
  3-amino-2-oxopropyl phosphate + 1-deoxy-D-xylulose 5-phosphate = pyridoxine 5'-phosphate + phosphate + 2 H2O + H(+) [RHEA:15265]
  Location: Cytoplasm
  Evidence for the pathway: by sequence model
